SynGO synapse annotation of Vamp4
Organism: Rattus norvegicus
Type: Gene Ontology causal activity model
Rationale: In this study, Rizzoli et al. showed that synaptosomal endocytic vesicles have the ability to fuse to PC12-cell acceptor endosomes. And the fusion predominantly depends on endosomal SNAREs, such as Syntaxin 6 and Vamp4. In order to show that this fusion is specifically mediated by endosomal SNARES and not exocytotic SNAREs, they added recombinant SNARE proteins to the fusion reactions. The result revealed that synaptobrevin 2 and combination of SNAP 25/syntaxin does not block the fusion; however, VAMP4 and a combination of vti1a, syntaxin 6 and syntaxin 13 significantly inhibited the reaction.. Experimental description: PC12 cells (clone 251) were grown in DMEM with the following additions (v/v): 5% fetal calf serum, 10% horse serum, 4 mM glutamine, 100 U/mL penicillin/streptomycin. Cells were grown to 80% confluence at 378Cin 10% CO2.BHK-21 cells were cultured in similar medium (with 10% tryptasephosphate instead of horse serum). 5/2/2018 Pim - Overexpressed Vamp4 is of rat species: "Rat VAMP4 (1-117) pGEX-KG was provided by W. Antonin."

Annotated activities:
1. activity of Vamp4 [PMID 17004320]
   part of: synaptic vesicle to endosome fusion (occurs in brain) [PMID 17004320]

Gene products: Vamp4